Data on one enzyme class from the literature (BRENDA)
Reaction: anhydrotetracycline + NADPH + H+ + O2 = 12-dehydrotetracycline + NADP+ + H2O

Vancurova, I.; Flieger, M.; Volc, J.; Benes, M.J.; Novotna, J.; Neuzil, J.; Behal, V. Partial purification and characterization of anhydrotetracycline oxygenase of Streptomyces aureofaciens (1987), J. Basic Microbiol., 27, 529-533.
Organisms: Kitasatospora aureofaciens
Natural substrates and products: anhydrotetracycline + NADPH + O2 -> 12-dehydrotetracycline + NADP+ + H2O (tetracycline and chlortetracycline biosynthetic pathways)
Substrates and products: anhydrotetracycline + NADPH + O2 -> 12-dehydrotetracycline + NADP+ + H2O
Cofactors: ascorbate (increase of activity); NADPH
Metals and ions: Fe2+ (increase of activity)
Activators (+): addition of supernatant of Streptomyces aureofaciens or Streptomyces rimosus crude extract after boiling and centrifugation increases activity 7fold
Inhibitors (-): dithiobis-(2-nitrobenzoic acid) (40% inhibition at 1 mM, irreversible); iodoacetamide (14% inhibition at 1 mM, irreversible); N-ethylmaleimide (complete inhibition at 0.1 M, irreversible)
Localisation: cytoplasm
Subunits: dimer (2 * 57500, SDS-PAGE)
Molecular weight: 57500 Da (2 * 57500, SDS-PAGE); 115000 Da (gel filtration)
pH optimum: 7.3-7.4 (assay at)
Stability: loss of activity during purification
Storage: -25°C, crude extract stable for several weeks; 4°C, crude extract stable for several days

Behal, V.; Neuzil, J.; Hostalek, Z. Effect of tetracycline derivates and some cations on the activity of anhydrotetracycline oxygenase (1983), Biotechnol. Lett., 5, 537-542.
Organisms: Kitasatospora aureofaciens
Substrates and products: anhydrooxytetracycline + NADPH + O2 -> ?; anhydrotetracycline + NADPH + O2 -> 12-dehydrotetracycline + NADP+ + H2O
Cofactors: NADPH
Metals and ions: Ca2+ (increase of activity at 0.1-2 mM); Co2+ (increase of activity); Cu2+ (increase of activity); Fe2+ (increase of activity); Fe3+ (increase of activity); Mg2+ (increase of activity at 0.1-1 mM); Mn2+ (increase of activity); Ni2+ (increase of activity)
Inhibitors (-): ammonium sulfate; Ca2+ (above 2 mM); chlortetracycline; Co2+; Cu2+; Fe3+; Mg2+ (above 1 mM); Mn2+; Ni2+; oxytetracycline; tetracycline
KM: 0.022 mM for anhydrotetracycline
Localisation: cytoplasm
Purification: partial

Vancurova, I.; Volc, J.; Flieger, M.; Neuzil, J.; Novotna, J.; Vlach, J.; Behal, V. Isolation of pure anhydrotetracycline oxygenase from Streptomyces aureofaciens (1988), Biochem. J., 253, 263-267.
Organisms: Kitasatospora aureofaciens
Natural substrates and products: anhydrotetracycline + NADPH + O2 -> 12-dehydrotetracycline + NADP+ + H2O (involved in the biosynthesis of tetracyclines)
Substrates and products: anhydrotetracycline + NADPH + O2 -> 12-dehydrotetracycline + NADP+ + H2O
Cofactors: NADPH
Specific activity: 0.44 µmol/min/mg
Localisation: cytoplasm
Subunits: dimer (2 * 57500, SDS-PAGE)
Molecular weight: 57500 Da (2 * 57500, SDS-PAGE)
pH optimum: 7.3-7.4 (assay at)
Temperature optimum: 28 °C (assay at)
Purification: homogeneity

Neuzil, J.; Novotna, J.; Vancurova, I.; Behal, V.; Hostalek, Z. A direct-injection reversed-phase liquid chromatographic micromethod for studying the kinetics of terminal reactions of tetracycline biosynthesis (1989), Anal. Biochem., 181, 125-129.
Organisms: Kitasatospora aureofaciens
Substrates and products: anhydrotetracycline + NADPH + O2 -> 12-dehydrotetracycline + NADP+ + H2O
Cofactors: NADPH
pH optimum: 7.3-7.4 (assay at)
Temperature optimum: 29-30 °C (assay at)

Erban, V.; Trilisenko, L.V.; Novotna, J.; Behal, V.; Kulaev, I.S.; Hostalek, Z. Subcellular localization if enzymes in Streptomyces areofaciens and its alteration by benzyl thiocyanate (1987), Folia Microbiol. (Praha), 32, 411-416.
Organisms: Kitasatospora aureofaciens, Kitasatospora aureofaciens low-production
Specific activity: overview: different activities in various subcellular fractions [Kitasatospora aureofaciens]; 0.00264 µmol/min/mg (low production strain, membrane fraction) [Kitasatospora aureofaciens]; 0.0078 µmol/min/mg (high production strain, cytoplasm) [Kitasatospora aureofaciens]
Localisation: cytoplasm (predominantly, high-production strain, distribution in the cell is influenced by benzylthiocyanate) [Kitasatospora aureofaciens]; membrane (predominantly, low-production strain) [Kitasatospora aureofaciens]

Behal, V.; Gregrova-Prusakova, J.; Hostalek, Z. Effect of inorganic phosphate and benzyl thiocyanate of the activity of anhydrotetracycline oxygenase in Streptomyces aureofaciens (1982), Folia Microbiol. (Praha), 27, 102-106.
Organisms: Kitasatospora aureofaciens
Natural substrates and products: anhydrotetracycline + NADPH + O2 -> 12-dehydrotetracycline + NADP+ + H2O (chlortetracycline biosynthetic pathway)
Application: pharmacology (synthesis of chlortetracycline)

Li, X.M.; Novotna, J.; Vohradsky, J.; Weiser, J. Major proteins related to chlortetracycline biosynthesis in a Streptomyces aureofaciens production strain studied by quantitative proteomics (2001), Appl. Microbiol. Biotechnol., 57, 717-724.
Organisms: Kitasatospora aureofaciens

Peric-Concha, N.; Borovicka, B.; Long, P.F.; Hranueli, D.; Waterman, P.G.; Hunter, I.S. Ablation of the otcC gene encoding a post-polyketide hydroxylase from the oxytetracyline biosynthetic pathway in Streptomyces rimosus results in novel polyketides with altered chain length (2005), J. Biol. Chem., 280, 37455-37460.
Organisms: Streptomyces rimosus
Natural substrates and products: anhydrotetracycline + NADPH + O2 -> 12-dehydrotetracycline + NADP+ + H2O (the enzyme catalyzes a hydroxylation of the anthracycline structure at position C-6 after biosynthesis of the polyketide backbone is completed, Biosynthesis of oxytetracycline, overview; product: product identification)
Substrates and products: anhydrotetracycline + NADPH + O2 -> 12-dehydrotetracycline + NADP+ + H2O
Cofactors: NADPH (three essential glycine codons are located within the putative NADPH-binding domain)
Specific activity: 0.0000112 µmol/min/mg (recombinant wild-type enzyme in Escherichia coli cell extract)
Variants: a otcC disruption mutant strain of Streptomyces rimosus synthesizes a novel C-17 polyketide, the ability to make a 19-carbon backbone in the mutant strain is restored when the inactive mutant enzyme, with three essential glycine residues of the NADH-binding domain mutated by site-directed mutagenesis, is expressed in the disruption mutant strain, thus the quarternary structure of the enzyme is required, not only the its activity, in the synthase complex
Cloning: gene otcC, DNA and amino acid sequence determination and analysis, expression of the glycine mutant enzyme in Escherichia coli strain BL21(DE3)

Herbst, E.; Lee, A.; Tang, Y.; Snyder, S.; Cornish, V. Heterologous catalysis of the final steps of tetracycline biosynthesis by Saccharomyces cerevisiae (2021), ACS Chem. Biol., 16, 1425-1434 .
Organisms: Streptomyces rimosus subsp. rimosus, Streptomyces rimosus subsp. rimosus DSM 40260, Streptomyces sp.
Natural substrates and products: anhydrotetracycline + NADPH + H+ + O2 -> 12-dehydrotetracycline + NADP+ + H2O [Streptomyces sp.]
Substrates and products: anhydrotetracycline + NADPH + H+ + O2 -> 5a,11a-dehydrotetracycline + NADP+ + H2O [Streptomyces rimosus subsp. rimosus, Streptomyces rimosus subsp. rimosus DSM 40260]
Cofactors: NADPH [Streptomyces sp.]
Variants: recombinant overexpression of gene oxySin Saccharomyces cerevisiae, functional coexpression with heterologous dehydrotetracycline reductase CtcM, and the F420 reductase FNO. Biosynthesis of tetracycline is enabled by OxyS performing just one hydroxylation step in Saccharomyces cerevisiae despite its previous characterization as a double hydroxylase. This single hydroxylation enables the purification and structural characterization of a hypothetical intermediate in oxytetracycline biosynthesis that can explain structural differences between oxytetracycline and chlortetracycline. Using the alternative enzyme CtcM from the chlortetracycline pathway instead of OxyR yields in vitro an increased ratio of tetracycline to oxytetracycline. A unique cofactor to the last steps of the tetracyclines' biosynthesis that is not native to Saccharomyces cerevisiae is cofactor F420, a lactyl oligoglutamate phosphodiester derivative of 7,8-didemethyl-8-hydroxy-5-deazariboflavin (Fo). Fo is much more synthetically accessible than F420. Fo can replace F420 in tetracycline biosynthesis. Three F420 reductase candidates from Mycobacterium tuberculosis, Archaeoglobus fulgidus, and Streptomyces griseus are explored, and the enzyme from Archaeoglobus fulgidus is chosen. Method development and evaluation, method optimization, overview [Streptomyces sp.]
Cloning: gene oxyS, functional recombinant overexpression of C-terminally FLAG-tagged enzyme in Saccharomyces cerevisiae from plasmid pSP-G1 resulting in biosynthesis of dehydrotetracycline from anhydrotetracycline, functional coexpression with heterologous dehydrotetracycline reductase CtcM, and the F420 reductase FNO [Streptomyces sp.]
Application: synthesis (biosynthesis of tetracycline from anhydrotetracycline in Saccharomyces cerevisiae heterologously expressing the anhydrotetracycline hydroxylase OxyS, the dehydrotetracycline reductase CtcM, and the F420 reductase FNO from three bacterial hosts. This biosynthesis of tetracycline is enabled by OxyS performing just one hydroxylation step in S. cerevisiae) [Streptomyces rimosus subsp. rimosus]

Enzyme: EC 1.14.13.38: anhydrotetracycline 6-monooxygenase.
Class: Oxidoreductases > Acting on paired donors, with incorporation or reduction of molecular oxygen > With NADH or NADPH as one donor, and incorporation of one atom of oxygen into the other donor
Synonyms: anhydrotetracycline monooxygenase, anhydrotetracycline oxygenase, ATC oxygenase, oxygenase, anhydrotetracycline
KEGG pathways: Biosynthesis of secondary metabolites; Biosynthesis of type II polyketide products
MetaCyc pathways: tetracycline and oxytetracycline biosynthesis
Vancurova 1987, Protein: 50/137, UV-light induced mutant of strain 84/25
Behal 1983, Protein: 50/137, UV-light induced mutant of strain 84/25
Vancurova 1988, Protein: 50/137, UV-light induced mutant of strain 84/25
Neuzil 1989, Protein: 50/137, UV-light induced mutant of strain 84/25
Erban 1987, Protein: high- and low-production strain [Kitasatospora aureofaciens, Kitasatospora aureofaciens low-production]
Peric-Concha 2005, Protein: otcC (Q58PK7) (gene otcC, strain R6-500)
Peric-Concha 2005, Names used: anhydrotetracycline oxygenase
Herbst 2021, Protein: oxyS (L8EUQ6) (cf. EC 1.14.13.234) [Streptomyces rimosus subsp. rimosus, Streptomyces rimosus subsp. rimosus DSM 40260]
Herbst 2021, Names used: anhydrotetracycline hydroxylase [Streptomyces sp.]; oxyS [Streptomyces sp.]